Phosphatidylethanolamine Biosynthesis PE(11M5/11D5) (SMP0030377, PW031259)

Organism: Homo sapiens
Category: Metabolite Pathway / Metabolic

Description
Phosphatidylethanolamines (PE) are a class of phospholipids that incorporate a phosphoric acid headgroup into a diacylglycerol backbone. They are the second most abundant phospholipid in eukaryotic cell membranes, and contrary to phosphatidylcholine, it is concentrated with phosphatidylserine in the cell membrane's inner leaflet. In Homo sapiens, there exist two phosphatidylethanolamine biosynthesis pathways. In the visualization, all enzymes that are dark green in colour are membrane-localized. The first pathway synthesizes phosphatidylethanolamine from ethanolamine via the Kennedy pathway. First, the cytosol-localized enzyme choline/ethanolamine kinase catalyzes the conversion of choline into phosphocholine. Second, choline-phosphate cytidylyltransferase, localized to the endoplasmic reticulum membrane, catalyzes the conversion of phosphocholine to CDP-choline. Last, choline/ethanolaminephosphotransferase catalyzes phosphatidylcholine biosynthesis from CDP-choline. It requires either magnesium or manganese ions as cofactors. Phosphatidylethanolamine is also synthesized from phosphatidylserine at the mitochondrial inner membrane by phosphatidylserine decarboxylase. Phosphatidylserine, itself, is synthesized using a base-exchange reaction with phosphatidylcholine. This reaction is catalyzed by phosphatidylserine synthase which is located in the endoplasmic reticulum membrane.

Reactions
1. L-Serine + PC(11M5/11D5) => Choline + PS(11M5/11D5); enzyme: Phosphatidylserine synthase 1 (PTDSS1); EC 2.7.8.-
2. PS(11M5/11D5) => PE(11M5/11D5) + Carbon dioxide; enzyme: Phosphatidylserine decarboxylase proenzyme (PISD)
3. Ethanolamine + Adenosine triphosphate => Adenosine diphosphate + Hydrogen Ion + O-Phosphoethanolamine; enzyme: Choline kinase alpha (CHKA); EC 2.7.1.82
4. Cytidine triphosphate + O-Phosphoethanolamine => CDP-Ethanolamine + Pyrophosphate; enzyme: Ethanolamine-phosphate cytidylyltransferase (PCYT2); EC 2.7.7.14
5. CDP-Ethanolamine + DG(11M5/11D5/0:0) => Cytidine monophosphate + PE(11M5/11D5); enzyme: Choline/ethanolaminephosphotransferase 1 (CEPT1)

Linked pathways
Phosphatidylcholine Biosynthesis via PC(11M5/11D5)

Proteins
Phosphatidylserine synthase 1 (PTDSS1, P48651); Phosphatidylserine decarboxylase proenzyme (PISD, Q9UG56); Ethanolamine-phosphate cytidylyltransferase (PCYT2, Q99447); Choline/ethanolaminephosphotransferase 1 (CEPT1, Q9Y6K0); Choline kinase alpha (CHKA, P35790)

Metabolites
Adenosine diphosphate; Adenosine triphosphate; CDP-Ethanolamine; Carbon dioxide; Choline; Cytidine monophosphate; Cytidine triphosphate; DG(11M5/11D5/0:0); Ethanolamine; Hydrogen Ion; L-Serine; O-Phosphoethanolamine; PC(11M5/11D5); PE(11M5/11D5); PS(11M5/11D5); Pyrophosphate

References
PMID 22791820, PMID 10893425, PMID 19915674, PMID 1618328, PMID 16554811, PMID 15489334, PMID 9083101, PMID 14702039